Pathway figure: An anti-inflammatory effect is exerted by LIPUS by increasing miR-16 and miR-21 in exosomes
Paper: Review on experimental study and clinical application of low-intensity pulsed ultrasound in inflammation. Maosheng Xu, et al. Quant Imaging Med Surg. 2021 Jan;11(1):443-462. PMC7719927, F5
Possible Homo sapiens genes, matched automatically to the figure's text: TNF, MIR21, CHUK, IKBKB, IKBKG, IKBKE, TBK1, NFKBIA, NFKBIB, NFKB1, CSF1, VCAM1

Caption: An anti-inflammatory effect is exerted by LIPUS by increasing miR-16 and miR-21 in exosomes. LIPUS increases miRNA-16 and miRNA-21 in exosomes derived from BMDCs. Human umbilical vein cultured endothelial cells preincubated with exosomes from LIPUS-treated BMDCs express less ICAM-1 and VCAM-1 and have lower activity of NF-κB signaling in response to TNF-α. miRNA-16 inhibitsthe activity of the NF-κB signaling pathway by suppressing the expression of IκB kinase, and miRNA-21 limits the activation of the NF-κB signaling pathway by inhibiting the expression of proinflammatory factor. BMDCs, bone marrow dendritic cells; LIPUS, low intensity pulsed ultrasound; NF-κB, nuclear factor κB; IKK, inhibitor of nuclear factor κB kinase; IκBα, inhibitor of nuclear factor κBα; VCAM-1, vascular cell adhesion molecule-1; ICAM-1, intercellular adhesion molecule-1.
